# MMP17
Organism: Homo sapiens
Identifier: Q9ULZ9
Protein name: Matrix metalloproteinase-17

Regulation collected from pathway and interaction resources:
SNAI2 (Zinc finger protein SNAI2) represses transcription of MMP17 [GEREDB, TRRUST, DoRothEA confidence D; PMID 20019845]

Intercellular roles and location: cell surface, cell surface enzyme, cell surface peptidase, ecm, ecm regulator, extracellular, plasma membrane, receptor, secreted, secreted enzyme, secreted peptidase, transmembrane